Target: RIBC1
Organism: Homo sapiens
Identifier: Q8N443
Protein name: RIB43A-like with coiled-coils protein 1

Regulation collected from pathway and interaction resources:
- Binding partners, no direction known: KRT31 [HuRI, IntAct; PMID 25416956, 32296183]; RINT1 [HuRI, IntAct; PMID 25416956, 31515488, 32296183]

Intercellular roles and location: intracellular